Organism: Homo sapiens

Ligands in cell-cell communication lists:
1. PLXND1 (Plexin-D1): listed by Baccin 2019 (via LIANA); most lists have ligand and receptor the other way round

Receptor: SEMA4A
Protein name: Semaphorin-4A